EC 3.4.24.64: mitochondrial processing peptidase (BRENDA) (part 4 of 4)
Reaction: Release of N-terminal targetting peptides from precursor proteins imported into the mitochondrion, typically with Arg in position P2

Subunits:
- MAS2 activity alone is very low, MAS1 restores activity; Saccharomyces cerevisiae [Geli 1990]
- MPP alone has a low processing activity, processing enhancing protein alone has none, upon recombining both, full processing activity is restored, both proteins cooperate in binding precursor substrates and proteolytic activity, the latter is associated with the MPP protein (MW 57000); Neurospora crassa [Hawlitschek 1988]
- Saccharomyces cerevisiae has two loosely associated non-identical subunits that dissociate upon gel filtration; Saccharomyces cerevisiae [Yang 1988]
- TTHA1264 possesses two repetitive domains with a canonical fold for peptidase family M16. The betaMPP subunit contains the zinc-binding motif essential for peptidase activity, while subunit alphaMPP instead possesses a glycine-rich loop, which is proposed to be important for substrate recognition or restriction. Structure analysis, modelling, overview; Thermus thermophilus [Ohtsuka 2009]
- The mitochondrial processing peptidase from Neurospora crassa consists of two components: MPP and processing enhancing protein; Neurospora crassa [Hawlitschek 1988]
- alpha-MPP (formerly MAS2) alone has no catalytic activity; Saccharomyces cerevisiae [Geli 1993]
- homology between MAS1 and MAS2 amino acid sequences; Saccharomyces cerevisiae [Jensen 1988]
- processing activity is optimal at a 1:1 molar ratio of alpha- and beta-MPP; Neurospora crassa [Arretz 1994]
- sequence homologies between P55, P53 from potato and processing enhancing protein from yeast or Neurospora crassa and between P51 from potato and MPP from yeast or Neurospora crassa; Solanum tuberosum [Emmermann 1993b]
- subunits do not form a stable complex; Neurospora crassa [Arretz 1994]
- the large subunit alone has no cleavage activity; Saccharomyces cerevisiae [Yang 1988]
- the mitochondrial processing peptidase components of cytochrome c reductase-processing peptidase complex are the three largest subunits: P55, P53 and P51, with MW 55000, 53000 and 51000, respectively, SDS-PAGE; Solanum tuberosum [Emmermann 1993b]
- x * 25000, isoform Plsp1, SDS-PAGE; Arabidopsis thaliana [Endow 2013]
- x * 29000, isoform Plsp2, SDS-PAGE; Arabidopsis thaliana [Endow 2013]
- dimer (1 * 48000 (MAS1) + 1 * 51000 (MAS2), Saccharomyces cerevisiae, SDS-PAGE); Saccharomyces cerevisiae [Yang 1988]
- dimer (1 * 48800 (MAS1) + 1 * 51800 (MAS2), Saccharomyces cerevisiae, calculated from amino acid sequence); Saccharomyces cerevisiae [Yang 1991]
- dimer (1 * 50000 (beta-MPP) + 1 * 53000 (alpha-MPP), recombinant enzyme, SDS-PAGE); Rattus norvegicus [Saavedra-Alanis 1994]
- dimer (1 * 52000 + 1 * 55000, SDS-PAGE); Rattus norvegicus [Kleiber 1990, Isaya 1991]
- dimer (MPP is a heterodimeric enzyme consisting of regulatory alpha-MPP and catalytic beta-MPP subunits, analysis of the fluorescence resonance energy transfer between EGFP fused to a yeast aconitase presequence and regiospecific 7-dietylamino-3-(4'-maleimidyl phenyl)-4-methyl coumarin-labelled yeast MPPs, plausible model of preEGFP associated with MPP constructed in silico, structure modeling, overview); Saccharomyces cerevisiae [Nishino 2007]
- heterodimer; Saccharomyces cerevisiae, Triticum aestivum, Solanum tuberosum, Neurospora sp., Homo sapiens, Trypanosoma brucei, Arabidopsis thaliana [Braun 1997, Kojima 1998, Taylor 2001, Mossmann 2012, Teixeira 2013, Greene 2012, Mach 2013, Desy 2012, Kwasniak 2012]
- heterodimer (alpha and beta subunit of HPP, both subunits required to function most efficiently. Yeast alpha subunit of MPP does not interact with the Trichomonas beta subunit of HPP. Trichomonas alpha subunit of HPP is able to form a heterodimer with yeast beta subunit of MPP); Trichomonas vaginalis [Smid 2008]
- heterodimer (alphaMPP and betaMPP); Dictyostelium discoideum [Nagayama 2008]
- heterodimer (consists of a alpha-mitochondrial processing peptidase and beta-MPP); Saccharomyces cerevisiae [Shimokata 1998]
- monomer (1 * 45578, alphabeta, sequence calculation); Thermus thermophilus [Ohtsuka 2009]
- monomer (1 * 57000, Neurospora crassa, MPP protein, SDS-PAGE); Neurospora crassa [Schneider 1990]
- monomer (beta subunit, functions efficiently as a single subunit monomer, data indicate that the monomeric enzyme evolved from an ancestral heterodimeric MPP comprising both an alpha and a beta subunit); Giardia intestinalis [Smid 2008]

Molecular weight:
- amino acid sequence comparison on the basis of statistical analysis, FASTP program; Saccharomyces cerevisiae [Yang 1991]
- 100000 Da; Saccharomyces cerevisiae [Taylor 2001]
- 100000 Da (sedimentation velocity analysis); Saccharomyces cerevisiae [Yang 1991]
- 100000 Da (sucrose density gradient centrifugation); Saccharomyces cerevisiae [Yang 1988]
- 108000 Da (gel filtration); Rattus norvegicus [Saavedra-Alanis 1994]
- 108000 Da (rat); Rattus norvegicus [Miura 1986, Saavedra-Alanis 1994]
- 25000 Da (x * 25000, isoform Plsp1, SDS-PAGE); Arabidopsis thaliana [Endow 2013]
- 29000 Da (x * 29000, isoform Plsp2, SDS-PAGE); Arabidopsis thaliana [Endow 2013]
- 44500 Da (calculated); Giardia intestinalis [Smid 2008]
- 45578 Da (1 * 45578, alphabeta, sequence calculation); Thermus thermophilus [Ohtsuka 2009]
- 47000 Da (gel filtration, recombinant enzyme); Thermus thermophilus [Ohtsuka 2009]
- 48000 Da (1 * 48000 (MAS1) + 1 * 51000 (MAS2), Saccharomyces cerevisiae, SDS-PAGE); Saccharomyces cerevisiae [Yang 1988]
- 48000 Da (native MAS1 protein, SDS-PAGE); Saccharomyces cerevisiae [Witte 1988]
- 48800 Da (1 * 48800 (MAS1) + 1 * 51800 (MAS2), Saccharomyces cerevisiae, calculated from amino acid sequence); Saccharomyces cerevisiae [Yang 1991]
- 50000 Da (1 * 50000 (beta-MPP) + 1 * 53000 (alpha-MPP), recombinant enzyme, SDS-PAGE); Rattus norvegicus [Saavedra-Alanis 1994]
- 50000 Da (gel filtration); Saccharomyces cerevisiae, Trypanosoma brucei [Yang 1988, Witte 1988, Mach 2013]
- 50000 Da (isoform MAS1); Saccharomyces cerevisiae [Witte 1988]
- 51000 Da (1 * 48000 (MAS1) + 1 * 51000 (MAS2), Saccharomyces cerevisiae, SDS-PAGE); Saccharomyces cerevisiae [Yang 1988]
- 51000 Da (isoform MAS2, SDS-PAGE, isoform MAS1, predicted from DNA sequence); Saccharomyces cerevisiae [Jensen 1988]
- 51800 Da (1 * 48800 (MAS1) + 1 * 51800 (MAS2), Saccharomyces cerevisiae, calculated from amino acid sequence); Saccharomyces cerevisiae [Yang 1991]
- 52000 Da (1 * 52000 + 1 * 55000, SDS-PAGE); Rattus norvegicus [Kleiber 1990, Isaya 1991]
- 52000 Da (Neurospora crassa, processing enhancing protein (i.e. PEP), gel filtration at 50 and 300 mM NaCl); Neurospora crassa [Hawlitschek 1988]
- 52000 Da (analytical sedimentation velocity ultracentrifugation at 20000 rpm, at lower speed aggregates of MW 90000 and MW 240000 occur); Saccharomyces cerevisiae [Geli 1990]
- 53000 Da (1 * 50000 (beta-MPP) + 1 * 53000 (alpha-MPP), recombinant enzyme, SDS-PAGE); Rattus norvegicus [Saavedra-Alanis 1994]
- 53000 Da (isoform MAS2, predicted from DNA-sequence); Saccharomyces cerevisiae [Jensen 1988]
- 55000 Da (1 * 52000 + 1 * 55000, SDS-PAGE); Rattus norvegicus [Kleiber 1990, Isaya 1991]
- 57000 Da (1 * 57000, Neurospora crassa, MPP protein, SDS-PAGE); Neurospora crassa [Schneider 1990]
- 57000 Da (Neurospora crassa, MPP, gel filtration at 50 and 300 mM NaCl); Neurospora crassa [Hawlitschek 1988]
- 59060 Da (Neurospora crassa, calculated from amino acid sequence); Neurospora crassa [Schneider 1990]
- 60000-70000 Da (rat, bovine, gel filtration); Rattus norvegicus, Bos taurus [Kumamoto 1986]

pH optimum:
- 6.5-8.5; Bos taurus [Deng 1998]
- 7.3 (assay at); Saccharomyces cerevisiae [Mukhopadhyay 2007]
- 7.4 (assay at); Saccharomyces cerevisiae [Woellhaf 2016]
- 7.5; Saccharomyces cerevisiae [McAda 1983, Böhni 1983b]
- 7.5-9; Solanum tuberosum [Emmermann 1993a]
- 7.7; Neurospora crassa [Arretz 1994, Brunner 1995]
- 8.5-9 (rat); Rattus norvegicus [Kumamoto 1986]

pH range:
- 6.3-8.5 (about half-maximal activity at pH 6.3 and about 90% of maximal activity at pH 8.5); Neurospora crassa [Arretz 1994, Brunner 1995]

Temperature optimum:
- 20 °C (F1beta-ATPase precursor protein); Spinacia oleracea, Solanum tuberosum [Eriksson 1992]
- 23 °C (Rieske FeS precursor protein); Spinacia oleracea, Solanum tuberosum [Eriksson 1992]
- 27 °C (assay at); Saccharomyces cerevisiae [Mukhopadhyay 2007]
- 30 °C (assay at); Saccharomyces cerevisiae [Woellhaf 2016]
- 37 °C; Neurospora crassa, Bos taurus [Arretz 1994, Brunner 1995, Deng 1998]

Temperature range:
- 20-40 °C (in vitro processing is markedly impaired below 12°C); Solanum tuberosum [Emmermann 1993a]

Thermal stability:
- 42 °C (drastic decrease in activity, activated enzyme is unstable and becomes partially denatured); Bos taurus [Deng 1998]

Stability:
- Detergents inactivate; Saccharomyces cerevisiae [Böhni 1983a]
- Highly salt resistant, optimum at 0.9 M, still active at 1.5 M NaCl; Solanum tuberosum [Emmermann 1993b]
- Separation of subunit III from cytochrome reductase-processing peptidase complex leads to aggregation of the remaining subcomplex and irreversible loss of processing activity; Solanum tuberosum [Emmermann 1993b]
- Separation of the loosely associated subunits of MW 48000 and 51000 causes complete loss of activity; Saccharomyces cerevisiae [Yang 1988]
- Sonication inactivates; Saccharomyces cerevisiae [Böhni 1983a]
- Stable to 0.3-0.7 M urea; Neurospora crassa [Arretz 1994]

Storage:
- -70°C, after quick-freezing in liquid nitrogen, at least 1 month; Saccharomyces cerevisiae [Yang 1988]
- -70°C, in HEPES buffer, pH 7.4, in the presence of DTT, at least 6 months; Rattus norvegicus [Isaya 1991]
- -70°C, partially purified soluble matrix enzyme, several days; Saccharomyces cerevisiae [Böhni 1983a]
- Stored in liquid nitrogen, up to 2 months; Saccharomyces cerevisiae [McAda 1983]

Crystal structure:
- crystal structure of the beta-MPP-substrate complex; Rattus norvegicus [Kitada 2001]
- crystalline cytochrome bc1 complex; Bos taurus [Deng 1998]
- mutant MPP complexed with 2 different synthtic peptide substrates, crystallized by hanging-drop vapor diffusion method, unit cell constants a = 133 A, b = 178 A, c = 201 A, space group P2(1)2(1)2(1); Saccharomyces cerevisiae [Taylor 2001]
- purified recombinant SeMet-labeled enzyme, sitting-drop vapor-diffusion method, 0.001 ml of protein solution containing 22.5 mg/ml protein in 20 mM Tris-HCl (pH 8.0), 150 mM NaCl, and 1 mM DTT, are mixed with 0.001 ml of reservoir solution containing 0.15 M DL-malic acid, pH 7.0, 22% PEG 3350, X-ray diffraction structure determination and analysis at 2.29 A resolution; Thermus thermophilus [Ohtsuka 2009]

Cloning:
- alpha-MPP expressed in soluble monomeric form combined with rat beta-MPP, each subunit gene cloned into an expression vector pTrc99A and transformed into Escherichia coli BL21(DE3); Saccharomyces cerevisiae [Kitada 2003]
- beta-MPP combined with yeast alpha-MPP expressed in soluble monomeric form, each subunit gene cloned into an expression vector pTrc99A and transformed into Escherichia coli BL21(DE3); Rattus norvegicus [Kitada 2003]
- cDNA of the precursor form of alpha and beta-MPP expressed in Escherichia coli BL21; Saccharomyces cerevisiae [Shimokata 1998]
- coexpression of both subunits results in functionally active enzyme; Saccharomyces cerevisiae [Geli 1993]
- DNA and amino acid sequence determination and analysis, expression in Saccharomyces cerevisiae strain JK9-3da/a; Antonospora locustae [Burri 2006]
- E73Q alpha/beta complex expressed in Escherichia coli BL21(DE3); Saccharomyces cerevisiae [Kojima 2001]
- expressed in Escherichia coli; Solanum tuberosum, Rattus norvegicus, Neurospora crassa, Saccharomyces cerevisiae [Emmermann 1993b, Saavedra-Alanis 1994, Arretz 1994, Geli 1993, Brunner 1995]
- expressed in Escherichia coli BL21 (DE3); Saccharomyces cerevisiae [Kojima 1998]
- expressed in Escherichia coli Rosetta (DE3) pLysS cells; Trypanosoma brucei [Mach 2013]
- expression in Escherichia coli; Saccharomyces cerevisiae [Woellhaf 2016]
- expression in Escherichia coli BL21 (DE3); Homo sapiens [Marcondes 2015]
- expression of beta subunit of MPP mRNA is down-regulated during early development, the level of the beta subunit of MPP protein is constant throughout the life cycle; Dictyostelium discoideum [Nagayama 2008]
- expression of wild-type enzyme and enzyme mutants in DELTA atp23cells; Saccharomyces cerevisiae [Osman 2007]
- gene mppA, encoding subunit alpha-MPP, located on chromosome 2, DNA and amino acid sequence determination and analysis, sequence comparisons, expression of alphaMPP237-GFP, a fusion protein in which the N-terminal 237 amino acids of alpha-MPP are fused to GFP. Expression of mppA is developmentally regulated. Overexpression in Dictyostelium, Development of an alpha-mpp antisense strain is delayed, disruption of the mppA gene is lethal in Dictyostelium; Dictyostelium discoideum [Nagayama 2010]
- Neurospora crassa (alpha-MPP); Neurospora crassa [Schneider 1990, Arretz 1994, Brunner 1995]
- Neurospora crassa (MPP); Neurospora crassa [Schneider 1990]
- Neurospora crassa and processing enhancing protein subunit; Neurospora crassa [Hawlitschek 1988]
- rat; Rattus norvegicus [Isaya 1991]
- rat (MPP1 polypeptide); Rattus norvegicus [Kleiber 1990]
- rat, alpha- and beta-subunit, expressed in Escherichia coli as fusion proteins with maltose-binding protein; Rattus norvegicus [Saavedra-Alanis 1994]
- Saccharomyces cerevisiae; Saccharomyces cerevisiae [Geli 1993]
- Saccharomyces cerevisiae (MAS2); Saccharomyces cerevisiae [Jensen 1988]
- Saccharomyces cerevisiae (wild-type MAS1); Saccharomyces cerevisiae [Witte 1988]
- sequence comparisons, overview, expression in Escherichia coli strain BL21(DE3); Thermus thermophilus [Ohtsuka 2009]
- Solanum tuberosum, subunits I-III; Solanum tuberosum [Emmermann 1993b]
- wild-type and mutant enzyme overexpressed in Escherichia coli BL21(DE3); Saccharomyces cerevisiae [Taylor 2001]

Purification:
- 2 components, a catalytically active MW 55000 and a MW 52000 subunit in a 1:1 ratio; Rattus norvegicus [Kleiber 1990]
- 2 components: MAS1 and MAS2; Saccharomyces cerevisiae [Geli 1990, Yang 1991]
- alpha- and beta-subunit, isolated as recombinant fusion proteins with maltose-binding protein from Escherichia coli, treated with factor Xa, then separatly purified to homogeneity, active MPP recovered from mixed subunits after denaturation/renaturation procedure; Rattus norvegicus [Saavedra-Alanis 1994]
- cytochrome bc1 complex; Bos taurus [Deng 1998]
- from isolated mitochondria; Saccharomyces cerevisiae, Spinacia oleracea [Böhni 1983a, McAda 1983, Geli 1990, Eriksson 1992]
- from soluble matrix fraction of isolated mitochondria; Saccharomyces cerevisiae [Yang 1988]
- hexahistidine-tagged alpha-MPP and E73Q alpha/beta complex; Saccharomyces cerevisiae [Kojima 2001]
- hexahistidine-tagged MPP; Saccharomyces cerevisiae [Kojima 1998]
- histidine-tagged alpha-MPP subunit; Saccharomyces cerevisiae [Kitada 1998]
- histidine-tagged MPP subunits; Rattus norvegicus [Kitada 1998]
- if MAS1 is overproduced in the absence of MAS2 it is insoluble and not suitable for purification, it is therefore purified from the purified holoenzyme; Saccharomyces cerevisiae [Yang 1991]
- improved procedure; Saccharomyces cerevisiae [Yang 1991]
- MPP; Rattus norvegicus [Isaya 1991]
- Ni-NTA agarose column chromatography; Trypanosoma brucei [Mach 2013]
- partial; Saccharomyces cerevisiae [Böhni 1983a, McAda 1983, Böhni 1983b]
- recombinant alpha- and beta-subunit separatly and as holoenzyme from Escherichia coli lysate; Saccharomyces cerevisiae [Geli 1993]
- recombinant alpha-MPP and native beta-MPP; Neurospora crassa [Arretz 1994, Brunner 1995]
- recombinant enzyme; Saccharomyces cerevisiae [Shimokata 1998]
- recombinant MPP from Escherichia coli strain BL21(DE3) by ammonium sulfate fractionation, hydrophobic interaction and anion exchange chromatography, hydroxyapatite chromatography, and gel filtration; Thermus thermophilus [Ohtsuka 2009]
- soluble matrix enzyme; Saccharomyces cerevisiae [Böhni 1983a]
- wild-type and mutant enzyme; Saccharomyces cerevisiae [Taylor 2001]

Application:
- agriculture (MPP which are specific for the soluble form only present in fungi and animals may work as fungicides or insecticides); Rattus norvegicus, Neurospora sp. [Braun 1997]

Names used:
- the enzyme belongs to the M16 zinc peptidase family; Thermus thermophilus [Ohtsuka 2009]
- Atp23; Saccharomyces cerevisiae [Osman 2007]
- GPP; Giardia intestinalis [Smid 2008]
- HPP; Trichomonas vaginalis [Smid 2008]
- Imp1; Antonospora locustae [Burri 2006]
- Imp2; Antonospora locustae [Burri 2006]
- inner membrane peptidase processing enzyme; Antonospora locustae [Burri 2006]
- Mas1; Saccharomyces cerevisiae [Braun 1997]
- Mas2; Saccharomyces cerevisiae [Braun 1997]
- mitochondrial processing peptidase; Dictyostelium discoideum, Giardia intestinalis, Trichomonas vaginalis, Arabidopsis thaliana [Nagayama 2008, Smid 2008, Kwasniak 2012]
- mitochondrial processing peptidase-alpha protein; Homo sapiens [Joshi 2016]
- mitochondrial processing protease; Saccharomyces cerevisiae [Burkhart 2015]
- MMP-beta (proteolytic subunit); Arabidopsis thaliana [Kwasniak 2012]
- MPP; Saccharomyces cerevisiae, Rattus norvegicus, Triticum aestivum, Solanum tuberosum, Neurospora sp., Bos taurus, Homo sapiens, Dictyostelium discoideum, Giardia intestinalis, Trichomonas vaginalis, Trypanosoma brucei [Gakh 2001, Kitada 2001, Braun 1997, Deng 1998, Kojima 1998, Kitada 1998, Kojima 2001, Kitada 2003, Taylor 2001, Janata 2004, Rudhe 2004, Nishino 2007, Mukhopadhyay 2007, Yoon 2007, Nagayama 2008, Smid 2008, Naamati 2009, Nagayama 2010, Mossmann 2012, Teixeira 2013, Greene 2012, Mach 2013, Desy 2012, Marcondes 2015, Burkhart 2015]
- MPP; further papers [Woellhaf 2016]
- MPP-alpha (the subunit is responsible for substrate specificity); Arabidopsis thaliana [Kwasniak 2012]
- P-52; Rattus norvegicus [Braun 1997]
- P-55; Rattus norvegicus [Braun 1997]
- PEP; Neurospora sp. [Braun 1997]
- Plsp1 (isoform); Arabidopsis thaliana [Endow 2013]
- Plsp2 (isoform); Arabidopsis thaliana [Endow 2013]
- PMPCA; Homo sapiens [Joshi 2016]
- processing enhancing protein; Neurospora sp. [Braun 1997]
- processing peptidase; Saccharomyces cerevisiae [Osman 2007]
- thylakoidal processing peptidase; Arabidopsis thaliana [Endow 2013]
- TPP; Arabidopsis thaliana [Endow 2013]
- TTHA1264; Thermus thermophilus [Ohtsuka 2009]

Organism:
- spinach [Braun 1995]

References:
[Böhni 1983a] Böhni, P.C.; Daum, G. Processing of mitochondrial polypeptide precursors in yeast (1983), Methods Enzymol., 97, 311-323.
[McAda 1983] McAda, P.C.; Douglas, M.G. A yeast mitochondrial chelator-sensitive protease that processes cytoplasmically synthesized protein precursors: isolation from yeast and assay (1983), Methods Enzymol., 97, 337-344.
[Böhni 1983b] Böhni, P.C.; Daum, G.; Schatz, G. Import of proteins into mitochondria. Partial purification of a matrix-located protease involved in cleavage of mitochondrial precursor polypeptides (1983), J. Biol. Chem., 258, 4937-4943.
[Miura 1986] Miura, S.; Amaya, Y.; Mori, M. A metalloprotease involved in the processing of mitochondrial precursor proteins (1986), Biochem. Biophys. Res. Commun., 134, 1151-1159.
[Kumamoto 1986] Kumamoto, T.; Omura, T. Characterization of a mitochondrial matrix protease catalyzing the processing of adrenodoxin precursor (1986), J. Biochem., 100, 247-254.
[Hawlitschek 1988] Hawlitschek, G.; Schneider, H.; Schmidt, B.; Tropschug, M.; Hartl, F.U.; Neupert, W. Mitochondrial protein import: identification of processing peptidase and of PEP, a processing enhancing protein (1988), Cell, 53, 795-806.
[Yang 1988] Yang, M.; Jensen, R.E.; Yaffe, M.P.; Oppliger, W.; Schatz, G. Import of proteins into yeast mitochondria: the purified matrix processing protease contains two subunits which are encoded by the nuclear MAS1 and MAS2 genes (1988), EMBO J., 7, 3857-3862.
[Jensen 1988] Jensen, R.E.; Yaffe, M.P. Import of proteins into yeast mitochondria: the nuclear MAS2 gene encodes a component of the processing protease that is homologous to the MAS1-encoded subunit (1988), EMBO J., 7, 3863-3871.
[Witte 1988] Witte, C.; Jensen, R.E.; Yaffe, M.P.; Schatz, G. MAS1, a gene essential for yeast mitochondrial assembly, encodes a subunit of the mitochondrial processing protease (1988), EMBO J., 7, 1439-1447.
[Kleiber 1990] Kleiber, J.; Kalousek, F.; Swaroop, M.; Rosenberg, L.E. The general mitochondrial matrix processing protease from rat liver: structural characterization of the catalytic subunit (1990), Proc. Natl. Acad. Sci. USA, 87, 7978-7982.
[Geli 1990] Geli, V.; Yang, M.; Suda, K.; Lustig, A.; Schatz, G. The MAS-encoded processing protease of yeast mitochondria. Overproduction and characterization of its two nonidentical subunits (1990), J. Biol. Chem., 265, 19216-19222.
[Schneider 1990] Schneider, H.; Arretz, M.; Wachter, E.; Neupert, W. Matrix processing peptidase of mitochondria. Structure-function relationships (1990), J. Biol. Chem., 265, 9881-9887.
[Isaya 1991] Isaya, G.; Kalousek, F.; Fenton, W.A.; Rosenberg, L.E. Cleavage of precursors by the mitochondrial processing peptidase requires a compatible mature protein or an intermediate octapeptide (1991), J. Cell Biol., 113, 65-76.
[Yang 1991] Yang, M.; Geli, V.; Oppliger, W.; Suda, K.; James, P.; Schatz, G. The MAS-encoded processing protease of yeast mitochondria. Interaction of the purified enzyme with signal peptides and a purified precursor protein (1991), J. Biol. Chem., 266, 6416-6423.
[Eriksson 1992] Eriksson, A.C.; Glaser, E. Mitochondrial processing proteinase: a general processing proteinase of spinach leaf mitochondria is a membrane-bound enzyme (1992), Biochim. Biophys. Acta, 1140, 208-214.
[Emmermann 1993a] Emmermann, M.; Schmitz, U.K. The cytochrome c reductase integrated processing peptidase from potato mitochondria belongs to a new class of metalloendoproteases (1993), Plant Physiol., 103, 615-620.
[Emmermann 1993b] Emmermann, M.; Braun, H.P.; Arretz, M.; Schmitz, U.K. Characterization of the bifunctional cytochrome c reductase-processing peptidase complex from potato mitochondria (1993), J. Biol. Chem., 268, 18936-18942.
[Saavedra-Alanis 1994] Saavedra-Alanis, V.M.; Rysavy, P.; Rosenberg, L.E.; Kalousek, F. Rat liver mitochondrial processing peptidase. Both alpha- and beta-subunits are required for activity (1994), J. Biol. Chem., 269, 9284-9288.
[Arretz 1994] Arretz, M.; Schneider, H.; Guiard, B.; Brunner, M.; Neupert, W. Characterization of the mitochondrial processing peptidase of Neurospora crassa (1994), J. Biol. Chem., 269, 4959-4967.
[Geli 1993] Geli, V. Functional reconstitution in Escherichia coli of the yeast mitochondrial matrix peptidase from its two inactive subunits (1993), Proc. Natl. Acad. Sci. USA, 90, 6247-6251.
[Brunner 1995] Brunner, M.; Neupert, W. Purification and characterization of mitochondrial processing peptidase of Neurospora crassa (1995), Methods Enzymol., 248, 717-728.
[Braun 1995] Braun, H.P.; Schmitz, U.K. The bifunctional cytochrome c reductase/processing peptidase complex from plant mitochondria (1995), J. Bioenerg. Biomembr., 27, 423-436.
[Gakh 2001] Gakh, O.; Obsil, T.; Adamec, J.; Spizek, J.; Amler, E.; Janata, J.; Kalousek, F. Substrate binding changes conformation of the alpha-, but not the beta-subunit of mitochondrial processing peptidase (2001), Arch. Biochem. Biophys., 385, 392-396.
[Kitada 2001] Kitada, S.; Kojima, K.; Ito, A. Glu191 and Asp195 in rat mitochondrial processing peptidase beta subunit are involved in effective cleavage of precursor protein through interaction with the proximal arginine (2001), Biochem. Biophys. Res. Commun., 287, 594-599.
[Braun 1997] Braun, H.P.; Schmitz, U.K. The mitochondrial processing peptidase (1997), Int. J. Biochem. Cell Biol., 29, 1043-1045.
[Deng 1998] Deng, K.; Zhang, L.; Kachurin, A.M.; Yu, L.; Xia, D.; Kim, H.; Deisenhofer, J.; Yu, C.A. Activation of a matrix processing peptidase from the crystalline cytochrome bc1 complex of bovine heart mitochondria (1998), J. Biol. Chem., 273, 20752-20757.
[Shimokata 1998] Shimokata, K.; Kitada, S.; Ogishima, T.; Ito, A. Role of alpha-subunit of mitochondrial processing peptidase in substrate recognition (1998), J. Biol. Chem., 273, 25158-25163.
[Kojima 1998] Kojima, K.; Kitada, S.; Shimokata, K.; Ogishima, T.; Ito, A. Cooperative formation of a substrate binding pocket by alpha- and beta-subunits of mitochondrial processing peptidase (1998), J. Biol. Chem., 273, 32542-32546.
[Kitada 1998] Kitada, S.; Kojima, K.; Shimokata, K.; Ogishima, T.; Ito, A. Glutamate residues required for substrate binding and cleavage activity in mitochondrial processing peptidase (1998), J. Biol. Chem., 273, 32547-32553.
[Kojima 2001] Kojima, K.; Kitada, S.; Ogishima, T.; Ito, A. A proposed common structure of substrates bound to mitochondrial processing peptidase (2001), J. Biol. Chem., 276, 2115-2121.
[Kitada 2003] Kitada, S.; Yamasaki, E.; Kojima, K.; Ito, A. Determination of the cleavage site of the presequence by mitochondrial processing peptidase on the substrate binding scaffold and the multiple subsites inside a molecular cavity (2003), J. Biol. Chem., 278, 1879-1885.
[Taylor 2001] Taylor, A.B.; Smith, B.S.; Kitada, S.; Kojima, K.; Miyaura, H.; Otwinowski, Z.; Ito, A.; Deisenhofer, J. Crystal structures of mitochondrial processing peptidase reveal the mode for specific cleavage of import signal sequences (2001), Structure, 9, 615-625.
[Janata 2004] Janata, J.; Hola, K.; Kubala, M.; Gakh, O.; Parkhomenko, N.; Matuskova, A.; Kutejova, E.; Amler, E. Substrate evokes translocation of both domains in the mitochondrial processing peptidase alpha-subunit during which the C-terminus acts as a stabilizing element (2004), Biochem. Biophys. Res. Commun., 316, 211-217.
[Rudhe 2004] Rudhe, C.; Clifton, R.; Chew, O.; Zemam, K.; Richter, S.; Lamppa, G.; Whelan, J.; Glaser, E. Processing of the dual targeted precursor protein of glutathione reductase in mitochondria and chloroplasts (2004), J. Mol. Biol., 343, 639-647.
[Nishino 2007] Nishino, T.G.; Kitano, K.; Kojima, K.; Ogishima, T.; Ito, A.; Kitada, S. Spatial orientation of mitochondrial processing peptidase and a preprotein revealed by fluorescence resonance energy transfer (2007), J. Biochem., 141, 889-895.
[Mukhopadhyay 2007] Mukhopadhyay, A.; Yang, C.S.; Wei, B.; Weiner, H. Precursor protein is readily degraded in mitochondrial matrix space if the leader is not processed by mitochondrial processing peptidase (2007), J. Biol. Chem., 282, 37266-37275.
[Yoon 2007] Yoon, T.; Dizin, E.; Cowan, J.A. N-terminal iron-mediated self-cleavage of human frataxin: regulation of iron binding and complex formation with target proteins (2007), J. Biol. Inorg. Chem., 12, 535-542.
[Osman 2007] Osman, C.; Wilmes, C.; Tatsuta, T.; Langer, T. Prohibitins interact genetically with Atp23, a novel processing peptidase and chaperone for the F1Fo-ATP synthase (2007), Mol. Biol. Cell, 18, 627-635.
[Burri 2006] Burri, L.; Williams, B.A.; Bursac, D.; Lithgow, T.; Keeling, P.J. Microsporidian mitosomes retain elements of the general mitochondrial targeting system (2006), Proc. Natl. Acad. Sci. USA, 103, 15916-15920.
[Nagayama 2008] Nagayama, K.; Itono, S.; Yoshida, T.; Ishiguro, S.; Ochiai, H.; Ohmachi, T. Antisense RNA inhibition of the beta subunit of the Dictyostelium discoideum mitochondrial processing peptidase induces the expression of mitochondrial proteins (2008), Biosci. Biotechnol. Biochem., 72, 1836-1846.
[Smid 2008] Smid, O.; Matuskova, A.; Harris, S.R.; Kucera, T.; Novotny, M.; Horvathova, L.; Hrdy, I.; Kutejova, E.; Hirt, R.P.; Embley, T.M.; Janata, J.; Tachezy, J. Reductive evolution of the mitochondrial processing peptidases of the unicellular parasites trichomonas vaginalis and giardia intestinalis (2008), PLoS Pathog., 4, e1000243.
[Naamati 2009] Naamati, A.; Regev-Rudzki, N.; Galperin, S.; Lill, R.; Pines, O. Dual targeting of Nfs1 and discovery of its novel processing enzyme, Icp55 (2009), J. BIOL. CHEM., 284, 30200-30208.
[Nagayama 2010] Nagayama, K.; Ohmachi, T. Mitochondrial processing peptidase activity is controlled by the processing of alpha-MPP during development in Dictyostelium discoideum (2010), Microbiology, 156, 978-989.
[Ohtsuka 2009] Ohtsuka, J.; Ichihara, Y.; Ebihara, A.; Nagata, K.; Tanokura, M. Crystal structure of TTHA1264, a putative M16-family zinc peptidase from Thermus thermophilus HB8 that is homologous to the β subunit of mitochondrial processing peptidase (2009), Proteins, 75, 774-780.
[Mossmann 2012] Mossmann, D.; Meisinger, C.; Voegtle, F. Processing of mitochondrial presequences (2012), Biochim. Biophys. Acta, 1819, 1098-1106.
[Teixeira 2013] Teixeira, P.; Glaser, E. Processing peptidases in mitochondria and chloroplasts (2013), Biochim. Biophys. Acta, 1833, 360-370.
[Greene 2012] Greene, A.; Grenier, K.; Aguileta, M.; Muise, S.; Farazifard, R.; Haque, M.; McBride, H.; Park, D.; Fon, E. Mitochondrial processing peptidase regulates PINK1 processing, import and Parkin recruitment (2012), EMBO Rep., 13, 378-385.
[Endow 2013] Endow, J.; Inoue, K. Stable complex formation of thylakoidal processing peptidase and PGRL1 (2013), FEBS Lett., 587, 2226-2231.
[Mach 2013] Mach, J.; Poliak, P.; Matuskova¡, A.; Zarsky V.; Janata, J.; Lukes, J.; Tachezy, J. An advanced system of the mitochondrial processing peptidase and core protein family in Trypanosoma bruceiand multiple origins of the Core I subunit in eukaryotes (2013), Genome Biol. Evol., 5, 860-875.
[Desy 2012] Desy, S.; Schneider, A.; Mani, J. Trypanosoma brucei has a canonical mitochondrial processing peptidase (2012), Mol. Biochem. Parasitol., 185, 161-164.
[Kwasniak 2012] Kwasniak, M.; Pogorzelec, L.; Migdal, I.; Smakowska, E.; Janska, H. Proteolytic system of plant mitochondria (2012), Physiol. Plant., 145, 187-195.
[Joshi 2016] Joshi, M.; Anselm, I.; Shi, J.; Bale, T.A.; Towne, M.; Schmitz-Abe, K.; Crowley, L.; Giani, F.C.; Kazerounian, S.; Markianos, K.; Lidov, H.G.; Folkerth, R.; Sankaran, V.G.; Agrawal, P.B. Mutations in the substrate binding glycine-rich loop of the mitochondrial processing peptidase-alpha protein (PMPCA) cause a severe mitochondrial disease (2016), Cold Spring Harb. Mol. Case Stud., 2, a000786 .
[Marcondes 2015] Marcondes, M.F.; Alves, F.M.; Assis, D.M.; Hirata, I.Y.; Juliano, L.; Oliveira, V.; Juliano, M.A. Substrate specificity of mitochondrial intermediate peptidase analysed by a support-bound peptide library (2015), FEBS open bio, 5, 429-436 .
[Burkhart 2015] Burkhart, J.M.; Taskin, A.A.; Zahedi, R.P.; Voegtle, F.N. Quantitative profiling for substrates of the mitochondrial presequence processing protease reveals a set of nonsubstrate proteins increased upon proteotoxic stress (2015), J. Proteome Res., 14, 4550-4563 .
[Woellhaf 2016] Woellhaf, M.W.; Sommer, F.; Schroda, M.; Herrmann, J.M. Proteomic profiling of the mitochondrial ribosome identifies Atp25 as a composite mitochondrial precursor protein (2016), Mol. Biol. Cell, 27, 3031-3039 .